Organism: Thermococcus kodakarensis (strain ATCC BAA-918 / JCM 12380 / KOD1) (Pyrococcus kodakaraensis (strain KOD1))

Sub-pathway: (R)-mevalonate from acetyl-CoA
Step 2 of 3: Hydroxymethylglutaryl-CoA synthase, gene TK0181, UniProt Q5JFL6, EC 2.3.3.10
  acetoacetyl-CoA + acetyl-CoA + H2O => (3S)-3-hydroxy-3-methylglutaryl-CoA + CoA + H(+) [RHEA:10188]
  Function: Catalyzes the condensation of acetyl-CoA with acetoacetyl-CoA to form 3-hydroxy-3-methylglutaryl-CoA (HMG-CoA). Functions in the mevalonate (MVA) pathway leading to isopentenyl diphosphate (IPP), a key precursor for the biosynthesis of isoprenoid compounds that are building blocks of archaeal membrane lipids.
  Evidence for the pathway: by sequence model

Pathway: (R)-mevalonate biosynthesis (metabolic intermediate biosynthesis) in Thermococcus kodakarensis (strain ATCC BAA-918 / JCM 12380 / KOD1) (Pyrococcus kodakaraensis (strain KOD1)).
